Organism: Staphylococcus aureus subsp. aureus USA300_TCH1516
Source: Abasy Atlas

Targets (2):
- Sauraur_010100012958, hypothetical protein
- USA300HOU_2368, transcriptional regulator

Regulon: Sauraur_010100009160 regulon
